EC 3.2.1.122: maltose-6'-phosphate glucosidase (BRENDA) (part 2 of 2)
Reaction: alpha-maltose 6'-phosphate + H2O = D-glucose + D-glucose 6-phosphate

Mokhtari, A.; Blancato, V.S.; Repizo, G.D.; Henry, C.; Pikis, A.; Bourand, A.; de Fatima Alvarez, M.; Immel, S.; Mechakra-Maza, A.; Hartke, A.; Thompson, J.; Magni, C. Deutscher, J.: Enterococcus faecalis utilizes maltose by connecting two incompatible metabolic routes via a novel maltose 6'-phosphate phosphatase (MapP) (2013), Mol. Microbiol., 88, 234-253.
Organisms: Enterococcus faecalis, Enterococcus faecalis JH2-2
Natural substrates and products: maltose 6'-phosphate + H2O -> D-glucose + D-glucose 6-phosphate [Enterococcus faecalis]
Substrates and products: esculin 6-phosphate + H2O -> ? (0.6% activity compared to maltose 6'-phosphate) [Enterococcus faecalis, Enterococcus faecalis JH2-2]; leucrose 6'-phosphate + H2O -> D-glucose 6-phosphate + D-fructose (18.8% activity compared to maltose 6'-phosphate) [Enterococcus faecalis]; maltose 6'-phosphate + H2O -> D-glucose + D-glucose 6-phosphate (100% activity) [Enterococcus faecalis]; maltose 6,6'-bisphosphate + H2O -> D-glucose 6-phosphate + D-fructose (6.0% activity compared to maltose 6'-phosphate) [Enterococcus faecalis]; maltulose 6'-phosphate + H2O -> D-glucose 6-phosphate + D-fructose (8.1% activity compared to maltose 6'-phosphate) [Enterococcus faecalis]; 4-nitrophenyl-alpha-D-glucopyranoside 6-phosphate, cellobiose 6'-phosphate, thiocellobiose 6'-phosphate, cellobiitol 6'-phosphate, beta-methylglucoside 6-phosphate, salicin 6-phosphate, laminaribose 6'-phosphate, gentiobiose 6'-phosphate, arbutin 6-phosphate, sucrose 6-phosphate, D-glucose 6-phosphate, D-fructose 6-phosphate and bet-methylglucoside 6-phosphate are not dephosphorylated by the enzyme [Enterococcus faecalis, Enterococcus faecalis JH2-2]; the enzyme preferably dephosphorylates disaccharides containing an O-alpha-glycosyl linkage [Enterococcus faecalis, Enterococcus faecalis JH2-2]; palatinose 6'-phosphate + H2O -> D-glucose 6-phosphate + D-fructose (0.9% activity compared to maltose 6'-phosphate) [Enterococcus faecalis, Enterococcus faecalis JH2-2]; trehalulose 6'-phosphate + H2O -> alpha-D-glucose 6-phosphate + D-fructose (2.1% activity compared to maltose 6'-phosphate) [Enterococcus faecalis]; turanose 6'-phosphate + H2O -> D-glucose 6-phosphate + D-fructose (85% activity compared to maltose 6'-phosphate) [Enterococcus faecalis, Enterococcus faecalis JH2-2]
KM: 4.1 mM for maltose 6'-phosphate (at pH 7.0 and 37°C) [Enterococcus faecalis]
kcat: 128 s-1 for maltose 6'-phosphate (at pH 7.0 and 37°C) [Enterococcus faecalis]
Names used: maltose-6'-phosphate phosphatase [Enterococcus faecalis]; mapP [Enterococcus faecalis]